delta-8-estrone sulfate
Homo sapiens, Comparative Toxicogenomics Database, MeSH C113823

Effects on cell and tissue processes:
- delta-8-estrone sulfate results in decreased lipoprotein oxidation, in Plasma (PMID 11723413)
